Rab33b: innate immunity interactions
Curated in InnateDB. Organism: Mus musculus.

- Atg16l1 interacts with Rab33b (physical association). pull down, fibroblast, embryonic fibroblast cell line, PMID 18448665; anti tag coimmunoprecipitation, fibroblast, kidney, PMID 18448665; affinity chromatography technology, PMID 18448665
- Complex of 3 interactors (physical association). pull down, fibroblast, embryonic fibroblast cell line, PMID 18448665; anti tag coimmunoprecipitation, fibroblast, embryonic fibroblast cell line, PMID 18448665
- Rab33b physically interacts with Atg16l1 (physical interaction). pull down, PMID 18448665